Curated chemical-gene interactions, Comparative Toxicogenomics Database
Organism: Campostoma oligolepis

The compound results in decreased activity of protein:
- ALAD (PMID 17335901)

Compound: Environmental Pollutants (MeSH D004785)
